Dihydrostreptomycin 3''-phosphate
KEGG compound C04191

## Properties
Formula: C21H42N7O15P
Exact mass: 663.2477
Mol weight: 663.57

## Cross-references
PubChem: 6865
NIKKAJI: J2.747.569H
